Pathway figure: Schematic representation of SIRT5 mediated resistance of ovarian cancer cells to cisplatin.SIRT5 positively regulates Nrf2, resulting in the nuclear translocation of Nrf2
Paper: SIRT5 Promotes Cisplatin Resistance in Ovarian Cancer by Suppressing DNA Damage in a ROS-Dependent Manner via Regulation of the Nrf2/HO-1 Pathway. Xiaodan Sun, et al. Front Oncol. 2019;9:754. PMC6700301, F7

Caption: Schematic representation of SIRT5 mediated resistance of ovarian cancer cells to cisplatin.SIRT5 positively regulates Nrf2, resulting in the nuclear translocation of Nrf2. Nuclear Nrf2 binds to antioxidant responsive elements(ARE) and activates HO-1 transcription and thus eliminates cisplatin induced ROS, leading to inhibition of DNA damage and finally cisplatin resistance.
